MNXR201152: reaction in the MetaNetX namespace

Reaction: diphosphate + germacrene C = (2Z,6Z)-farnesyl diphosphate
Mass and charge balanced.
Compounds:
- diphosphate (MNXM11; chebi:33019), HO7P2, charge -3, SMILES [H]OP(=O)([O-])OP(=O)([O-])[O-]
- germacrene C (MNXM1371849; chebi:61478), C15H24, charge 0, SMILES C/C1=C\C=C(\C(C)C)CC/C(C)=C/CC1
- (2Z,6Z)-farnesyl diphosphate (MNXM732546; chebi:60374), C15H25O7P2, charge -3, SMILES CC(C)=CCC/C(C)=C\CC/C(C)=C\COP(=O)([O-])OP(=O)([O-])[O-]

The same reaction in each source database:
- Rhea 68772: (2Z,6Z)-farnesyl diphosphate = germacrene C + diphosphate
